TRPV6: pathway-derived functional interactions
Reactome functional interaction network. Organism: Homo sapiens.

TRPV6 is acted on by [activation] BLK, FGR, FYN, HCK, LCK, LYN, SRC, YES1.
TRPV6 is functionally linked, without direction, to [same complex, shared input] PTPN1.